EC 2.1.1.97: 3-hydroxyanthranilate 4-C-methyltransferase (BRENDA)
Reaction: S-adenosyl-L-methionine + 3-Hydroxyanthranilate = S-adenosyl-L-homocysteine + 3-hydroxy-4-methylanthranilate
Class: Transferases > Transferring one-carbon groups > Methyltransferases
Synonyms: 3-hydroxyanthranilate 4-methyltransferase

Jones, G.H. Actinomycin synthesis in Streptomyces antibioticus: Enzymatic conversion of 3-hydroxyanthranilic acid to 4-methyl-3-hydroxyanthranilic acid (1987), J. Bacteriol., 169, 5575-5578.
Organisms: Streptomyces antibioticus, Streptomyces anulatus, Streptomyces sp.
Natural substrates and products: S-adenosyl-L-methionine + 3-hydroxyanthranilate -> S-adenosyl-L-homocysteine + 3-hydroxy-4-methylanthranilate [Streptomyces sp., Streptomyces anulatus]; S-adenosyl-L-methionine + 3-hydroxyanthranilate -> S-adenosyl-L-homocysteine + 3-hydroxy-4-methylanthranilate (involved in the biosynthesis of the antibiotic actinomycin) [Streptomyces antibioticus]
Substrates and products: does not catalyze the methylation of 3-hydroxy-DL-kynurenine [Streptomyces antibioticus]; S-adenosyl-L-methionine + 3-hydroxyanthranilic acid -> S-adenosyl-L-homocysteine + 4-methyl-3-hydroxyanthranilic acid [Streptomyces sp., Streptomyces antibioticus, Streptomyces anulatus]
Inhibitors (-): HEPES buffer [Streptomyces antibioticus]
Localisation: membrane (intracellular membrane associated) [Streptomyces antibioticus]
Source tissue: mycelium [Streptomyces antibioticus]
Subunits: monomer (1 * 36000, SDS-PAGE) [Streptomyces antibioticus]
Molecular weight: 36000 Da (1 * 36000, SDS-PAGE) [Streptomyces antibioticus]; 37000 Da (gel filtration, chromatography in 0.5 M NaCl) [Streptomyces antibioticus]
pH optimum: 6-7 (sodium phosphate buffer) [Streptomyces antibioticus]; 7-8 (Tris buffer) [Streptomyces antibioticus]
pH range: 6-9 [Streptomyces antibioticus]
Storage: -70°C, 5% glycerol, 50 mM sodium phosphate, pH 7.0, 10 mM Na2EDTA, 5 mM 2-mercaptoethanol, 1 mM phenylmethylsulfonyl fluoride, quite stable, can be frozen and thawed several times without appreciable loss of activity [Streptomyces antibioticus]
Cloning: gene for the 88000 Mr PHS subunit cloned [Streptomyces antibioticus]

Fawaz, F.; Jones, G.H. Actinomycin synthesis in Streptomyces antibioticus (1988), J. Biol. Chem., 263, 4602-4606.
Organisms: Streptomyces antibioticus
Natural substrates and products: S-adenosyl-L-methionine + 3-hydroxyanthranilate -> S-adenosyl-L-homocysteine + 3-hydroxy-4-methylanthranilate (involved in the biosynthesis of the antibiotic actinomycin)
Substrates and products: S-adenosyl-L-methionine + 3-hydroxyanthranilic acid -> S-adenosyl-L-homocysteine + 4-methyl-3-hydroxyanthranilic acid
Activators (+): 2-mercaptoethanol; Na2EDTA
KM: 0.18 mM for S-adenosyl-L-methionine; 0.64 mM for 3-Hydroxyanthranilate
Specific activity: 3.052 µmol/min/mg
Source tissue: mycelium
Subunits: monomer (1 * 36000, SDS-PAGE)
Molecular weight: 36000 Da (1 * 36000, SDS-PAGE); 37000 Da (gel filtration, chromatography in 0.5 M NaCl)
Storage: -70°C, 5% glycerol, 50 mM sodium phosphate, pH 7.0, 10 mM Na2EDTA, 5 mM 2-mercaptoethanol, 1 mM phenylmethylsulfonyl fluoride, quite stable, can be frozen and thawed several times without appreciable loss of activity